decabromobiphenyl ether (part 2 of 2)
Rattus norvegicus, Comparative Toxicogenomics Database, MeSH C010902

- [Flame Retardants co-treated with pentabromodiphenyl ether co-treated with decabromobiphenyl ether co-treated with hexabromocyclododecane] results in decreased expression of MAPK15 mRNA (PMID 32207525)
- [Flame Retardants co-treated with pentabromodiphenyl ether co-treated with decabromobiphenyl ether co-treated with hexabromocyclododecane] results in increased expression of MC4R mRNA (PMID 32207525)
- [Flame Retardants co-treated with pentabromodiphenyl ether co-treated with decabromobiphenyl ether co-treated with hexabromocyclododecane] results in decreased expression of MDH1B mRNA (PMID 32207525)
- [Flame Retardants co-treated with pentabromodiphenyl ether co-treated with decabromobiphenyl ether co-treated with hexabromocyclododecane] results in increased expression of MINAR1 mRNA (PMID 32207525)
- [Flame Retardants co-treated with pentabromodiphenyl ether co-treated with decabromobiphenyl ether co-treated with hexabromocyclododecane] results in increased expression of MUC5B mRNA (PMID 32207525)
- [Flame Retardants co-treated with pentabromodiphenyl ether co-treated with decabromobiphenyl ether co-treated with hexabromocyclododecane] results in increased expression of MYBPHL mRNA (PMID 32207525)
- Melatonin inhibits the reaction [decabromobiphenyl ether results in increased expression of MYD88 protein] (PMID 36566971)
- [Flame Retardants co-treated with pentabromodiphenyl ether co-treated with decabromobiphenyl ether co-treated with hexabromocyclododecane] results in decreased expression of MYH15 mRNA (PMID 32207525)
- [Flame Retardants co-treated with pentabromodiphenyl ether co-treated with decabromobiphenyl ether co-treated with hexabromocyclododecane] results in decreased expression of NELL1 mRNA (PMID 32207525)
- [Flame Retardants co-treated with pentabromodiphenyl ether co-treated with decabromobiphenyl ether co-treated with hexabromocyclododecane] results in increased expression of NFE2L1 mRNA (PMID 32207525)
- decabromobiphenyl ether results in increased phosphorylation of and results in increased localization of NFKBIA protein (PMID 36566971)
- Melatonin inhibits the reaction [decabromobiphenyl ether results in increased phosphorylation of and results in increased localization of NFKBIA protein] (PMID 36566971)
- [Flame Retardants co-treated with pentabromodiphenyl ether co-treated with decabromobiphenyl ether co-treated with hexabromocyclododecane] results in decreased expression of NIPAL3 mRNA (PMID 32207525)
- [Flame Retardants co-treated with pentabromodiphenyl ether co-treated with decabromobiphenyl ether co-treated with hexabromocyclododecane] results in increased expression of NPHS1 mRNA (PMID 32207525)
- Melatonin inhibits the reaction [decabromobiphenyl ether results in decreased phosphorylation of NTRK2 protein] (PMID 39788477)
- [Flame Retardants co-treated with pentabromodiphenyl ether co-treated with decabromobiphenyl ether co-treated with hexabromocyclododecane] results in increased expression of OR1J16 mRNA (PMID 32207525)
- [Flame Retardants co-treated with pentabromodiphenyl ether co-treated with decabromobiphenyl ether co-treated with hexabromocyclododecane] results in decreased expression of OR2F1 mRNA (PMID 32207525)
- [Flame Retardants co-treated with pentabromodiphenyl ether co-treated with decabromobiphenyl ether co-treated with hexabromocyclododecane] results in increased expression of OR4D2 mRNA (PMID 32207525)
- [Flame Retardants co-treated with pentabromodiphenyl ether co-treated with decabromobiphenyl ether co-treated with hexabromocyclododecane] results in decreased expression of OR6C202 mRNA (PMID 32207525)
- [Flame Retardants co-treated with pentabromodiphenyl ether co-treated with decabromobiphenyl ether co-treated with hexabromocyclododecane] results in increased expression of OR7G1 mRNA (PMID 32207525)
- [Flame Retardants co-treated with pentabromodiphenyl ether co-treated with decabromobiphenyl ether co-treated with hexabromocyclododecane] results in decreased expression of PBLD mRNA (PMID 32207525)
- [Flame Retardants co-treated with pentabromodiphenyl ether co-treated with decabromobiphenyl ether co-treated with hexabromocyclododecane] results in decreased expression of PCDH8 mRNA (PMID 32207525)
- [Flame Retardants co-treated with pentabromodiphenyl ether co-treated with decabromobiphenyl ether co-treated with hexabromocyclododecane] results in increased expression of PCSK5 mRNA (PMID 32207525)
- [Flame Retardants co-treated with pentabromodiphenyl ether co-treated with decabromobiphenyl ether co-treated with hexabromocyclododecane] results in decreased expression of PLEKHS1 mRNA (PMID 32207525)
- [Flame Retardants co-treated with pentabromodiphenyl ether co-treated with decabromobiphenyl ether co-treated with hexabromocyclododecane] results in decreased expression of PPP2R2B mRNA (PMID 32207525)
- [Flame Retardants co-treated with pentabromodiphenyl ether co-treated with decabromobiphenyl ether co-treated with hexabromocyclododecane] results in increased expression of PRR18 mRNA (PMID 32207525)
- [Flame Retardants co-treated with pentabromodiphenyl ether co-treated with decabromobiphenyl ether co-treated with hexabromocyclododecane] results in increased expression of PRSS55 mRNA (PMID 32207525)
- [Flame Retardants co-treated with pentabromodiphenyl ether co-treated with decabromobiphenyl ether co-treated with hexabromocyclododecane] results in decreased expression of PSTPIP2 mRNA (PMID 32207525)
- [Flame Retardants co-treated with pentabromodiphenyl ether co-treated with decabromobiphenyl ether co-treated with hexabromocyclododecane] results in decreased expression of PTCHD1 mRNA (PMID 32207525)
- [Flame Retardants co-treated with pentabromodiphenyl ether co-treated with decabromobiphenyl ether co-treated with hexabromocyclododecane] results in decreased expression of PTH2R mRNA (PMID 32207525)
- [Flame Retardants co-treated with pentabromodiphenyl ether co-treated with decabromobiphenyl ether co-treated with hexabromocyclododecane] results in decreased expression of RAB3B mRNA (PMID 32207525)
- [Flame Retardants co-treated with pentabromodiphenyl ether co-treated with decabromobiphenyl ether co-treated with hexabromocyclododecane] results in increased expression of RATNP-3B mRNA (PMID 32207525)
- Melatonin inhibits the reaction [decabromobiphenyl ether results in increased phosphorylation of RELA protein] (PMID 36566971)
- [Flame Retardants co-treated with pentabromodiphenyl ether co-treated with decabromobiphenyl ether co-treated with hexabromocyclododecane] results in decreased expression of RNF152 mRNA (PMID 32207525)
- [Flame Retardants co-treated with pentabromodiphenyl ether co-treated with decabromobiphenyl ether co-treated with hexabromocyclododecane] results in increased expression of RT1-T24-2 mRNA (PMID 32207525)
- [Flame Retardants co-treated with pentabromodiphenyl ether co-treated with decabromobiphenyl ether co-treated with hexabromocyclododecane] results in decreased expression of RTL4 mRNA (PMID 32207525)
- [Flame Retardants co-treated with pentabromodiphenyl ether co-treated with decabromobiphenyl ether co-treated with hexabromocyclododecane] results in decreased expression of SCG2 mRNA (PMID 32207525)
- [Flame Retardants co-treated with pentabromodiphenyl ether co-treated with decabromobiphenyl ether co-treated with hexabromocyclododecane] results in increased expression of SCX mRNA (PMID 32207525)
- decabromobiphenyl ether results in decreased expression of and results in decreased activity of and results in decreased localization of SIRT1 protein (PMID 36566971)
- decabromobiphenyl ether results in decreased expression of and results in decreased activity of SIRT1 protein (PMID 36566971)
- Melatonin inhibits the reaction [decabromobiphenyl ether results in decreased activity of SIRT1 protein] (PMID 36566971)
- Melatonin inhibits the reaction [decabromobiphenyl ether results in decreased expression of and results in decreased localization of SIRT1 protein] (PMID 36566971)
- [Flame Retardants co-treated with pentabromodiphenyl ether co-treated with decabromobiphenyl ether co-treated with hexabromocyclododecane] results in increased expression of SLC22A12 mRNA (PMID 32207525)
- [Flame Retardants co-treated with pentabromodiphenyl ether co-treated with decabromobiphenyl ether co-treated with hexabromocyclododecane] results in decreased expression of SLC25A53 mRNA (PMID 32207525)
- [Flame Retardants co-treated with pentabromodiphenyl ether co-treated with decabromobiphenyl ether co-treated with hexabromocyclododecane] results in increased expression of SLFN1 mRNA (PMID 32207525)
- [Flame Retardants co-treated with pentabromodiphenyl ether co-treated with decabromobiphenyl ether co-treated with hexabromocyclododecane] results in decreased expression of SORCS2 mRNA (PMID 32207525)
- [Flame Retardants co-treated with pentabromodiphenyl ether co-treated with decabromobiphenyl ether co-treated with hexabromocyclododecane] results in increased expression of SORD mRNA (PMID 32207525)
- [Flame Retardants co-treated with pentabromodiphenyl ether co-treated with decabromobiphenyl ether co-treated with hexabromocyclododecane] results in decreased expression of SOX14 mRNA (PMID 32207525)
- [Flame Retardants co-treated with pentabromodiphenyl ether co-treated with decabromobiphenyl ether co-treated with hexabromocyclododecane] results in decreased expression of SPP1 mRNA (PMID 32207525)
- [Flame Retardants co-treated with pentabromodiphenyl ether co-treated with decabromobiphenyl ether co-treated with hexabromocyclododecane] results in decreased expression of STOX2 mRNA (PMID 32207525)
- [Flame Retardants co-treated with pentabromodiphenyl ether co-treated with decabromobiphenyl ether co-treated with hexabromocyclododecane] results in decreased expression of SUV39H2 mRNA (PMID 32207525)
- [Flame Retardants co-treated with pentabromodiphenyl ether co-treated with decabromobiphenyl ether co-treated with hexabromocyclododecane] results in decreased expression of SYT1 mRNA (PMID 32207525)
- [Flame Retardants co-treated with pentabromodiphenyl ether co-treated with decabromobiphenyl ether co-treated with hexabromocyclododecane] results in increased expression of TDPOZ2 mRNA (PMID 32207525)
- [Flame Retardants co-treated with pentabromodiphenyl ether co-treated with decabromobiphenyl ether co-treated with hexabromocyclododecane] results in increased expression of TFEC mRNA (PMID 32207525)
- [Flame Retardants co-treated with pentabromodiphenyl ether co-treated with decabromobiphenyl ether co-treated with hexabromocyclododecane] results in decreased expression of TGM6 mRNA (PMID 32207525)
- Melatonin inhibits the reaction [decabromobiphenyl ether results in increased expression of TLR4 protein] (PMID 36566971)
- [Flame Retardants co-treated with pentabromodiphenyl ether co-treated with decabromobiphenyl ether co-treated with hexabromocyclododecane] results in decreased expression of TMEM182 mRNA (PMID 32207525)
- Melatonin inhibits the reaction [decabromobiphenyl ether results in increased expression of TNF mRNA] (PMID 36566971)
- Melatonin inhibits the reaction [decabromobiphenyl ether results in increased expression of TNF protein] (PMID 36566971)
- [Flame Retardants co-treated with pentabromodiphenyl ether co-treated with decabromobiphenyl ether co-treated with hexabromocyclododecane] results in decreased expression of TNFAIP3 mRNA (PMID 32207525)
- [Flame Retardants co-treated with pentabromodiphenyl ether co-treated with decabromobiphenyl ether co-treated with hexabromocyclododecane] results in decreased expression of TNFRSF11B mRNA (PMID 32207525)
- [Flame Retardants co-treated with pentabromodiphenyl ether co-treated with decabromobiphenyl ether co-treated with hexabromocyclododecane] results in decreased expression of TPPP3 mRNA (PMID 32207525)
- [Flame Retardants co-treated with pentabromodiphenyl ether co-treated with decabromobiphenyl ether co-treated with hexabromocyclododecane] results in increased expression of TREM2 mRNA (PMID 32207525)
- 2,2',4,4'-tetrabromodiphenyl ether promotes the reaction [decabromobiphenyl ether results in decreased expression of VIM protein] (PMID 24239914)
- [Flame Retardants co-treated with pentabromodiphenyl ether co-treated with decabromobiphenyl ether co-treated with hexabromocyclododecane] results in increased expression of VMN2R105 mRNA (PMID 32207525)
- [Flame Retardants co-treated with pentabromodiphenyl ether co-treated with decabromobiphenyl ether co-treated with hexabromocyclododecane] results in increased expression of VOM2R12 mRNA (PMID 32207525)
- [Flame Retardants co-treated with pentabromodiphenyl ether co-treated with decabromobiphenyl ether co-treated with hexabromocyclododecane] results in decreased expression of VSIG8 mRNA (PMID 32207525)
- [Flame Retardants co-treated with pentabromodiphenyl ether co-treated with decabromobiphenyl ether co-treated with hexabromocyclododecane] results in increased expression of ZDHHC23 mRNA (PMID 32207525)

Effects on cell and tissue processes:
- decabromobiphenyl ether affects acetylcholine metabolic process, in Serum (PMID 38808594)
- [decabromobiphenyl ether affects acetylcholine metabolic process] which results in decreased abundance of Acetylcholine, in Serum (PMID 38808594)
- [pentabromodiphenyl ether co-treated with decabromobiphenyl ether co-treated with Halogenated Diphenyl Ethers] affects alkaline phosphatase activity, in Serum (PMID 27286044)
- 2-(2-amino-3-methoxyphenyl)-4H-1-benzopyran-4-one inhibits the reaction [IGF1 protein inhibits the reaction [decabromobiphenyl ether results in increased apoptotic process]], in Hippocampus, Neural Stem Cells, Cells, Cultured (PMID 34632857)
- [2-(4-morpholinyl)-8-phenyl-4H-1-benzopyran-4-one co-treated with 2-(2-amino-3-methoxyphenyl)-4H-1-benzopyran-4-one] inhibits the reaction [IGF1 protein inhibits the reaction [decabromobiphenyl ether results in increased apoptotic process]], in Hippocampus, Neural Stem Cells, Cells, Cultured (PMID 34632857)
- 2-(4-morpholinyl)-8-phenyl-4H-1-benzopyran-4-one inhibits the reaction [IGF1 protein inhibits the reaction [decabromobiphenyl ether results in increased apoptotic process]], in Hippocampus, Neural Stem Cells, Cells, Cultured (PMID 34632857)
- decabromobiphenyl ether results in increased apoptotic process, in Hippocampus, Neural Stem Cells, Cells, Cultured (PMID 34632857)
- IGF1 protein inhibits the reaction [decabromobiphenyl ether results in increased apoptotic process], in Hippocampus, Neural Stem Cells, Cells, Cultured (PMID 34632857)
- decabromobiphenyl ether affects cAMP metabolic process, in Spleen (PMID 38808594)
- [decabromobiphenyl ether affects cAMP metabolic process] which results in increased abundance of Cyclic AMP, in Spleen (PMID 38808594)
- [decabromobiphenyl ether results in decreased cell differentiation] which results in decreased expression of RBFOX3 protein, in Hippocampus, Neural Stem Cells, Cells, Cultured (PMID 34632857)
- 2-(2-amino-3-methoxyphenyl)-4H-1-benzopyran-4-one inhibits the reaction [IGF1 protein inhibits the reaction [decabromobiphenyl ether results in decreased cellular metabolic process]], in Hippocampus, Neural Stem Cells, Cells, Cultured (PMID 34632857)
- [2-(4-morpholinyl)-8-phenyl-4H-1-benzopyran-4-one co-treated with 2-(2-amino-3-methoxyphenyl)-4H-1-benzopyran-4-one] inhibits the reaction [IGF1 protein inhibits the reaction [decabromobiphenyl ether results in decreased cellular metabolic process]], in Hippocampus, Neural Stem Cells, Cells, Cultured (PMID 34632857)
- 2-(4-morpholinyl)-8-phenyl-4H-1-benzopyran-4-one inhibits the reaction [IGF1 protein inhibits the reaction [decabromobiphenyl ether results in decreased cellular metabolic process]], in Hippocampus, Neural Stem Cells, Cells, Cultured (PMID 34632857)
- decabromobiphenyl ether results in decreased cellular metabolic process, in Hippocampus, Neural Stem Cells, Cells, Cultured (PMID 34632857)
- IGF1 protein inhibits the reaction [decabromobiphenyl ether results in decreased cellular metabolic process], in Hippocampus, Neural Stem Cells, Cells, Cultured (PMID 34632857)
- decabromobiphenyl ether results in increased cGMP biosynthetic process, in Hippocampus, Neurons, Cells, Cultured (PMID 29151189)
- decabromobiphenyl ether results in decreased cognition, in Brain (PMID 36566971)
- Melatonin inhibits the reaction [decabromobiphenyl ether results in decreased cognition], in Brain (PMID 36566971)
- decabromobiphenyl ether inhibits the reaction [Thyroxine results in increased dendrite arborization], in Cerebellum, Purkinje Cells, Cells, Cultured (PMID 23235302)
- decabromobiphenyl ether inhibits the reaction [Thyroxine results in increased dendritic cell differentiation], in Cerebellum, Purkinje Cells, Cells, Cultured (PMID 23235302)
- decabromobiphenyl ether results in decreased dendritic spine, in CA1 Region, Hippocampal (PMID 39788477)
- Melatonin inhibits the reaction [decabromobiphenyl ether results in decreased dendritic spine], in CA1 Region, Hippocampal (PMID 39788477)
- [Flame Retardants co-treated with pentabromodiphenyl ether co-treated with decabromobiphenyl ether co-treated with hexabromocyclododecane] results in decreased developmental process involved in reproduction, in Genitalia, Female (PMID 32207525)
- [Flame Retardants co-treated with pentabromodiphenyl ether co-treated with decabromobiphenyl ether co-treated with hexabromocyclododecane] results in increased developmental process involved in reproduction, in Mammary Glands, Animal (PMID 33252648)
- [Flame Retardants co-treated with pentabromodiphenyl ether co-treated with decabromobiphenyl ether co-treated with hexabromocyclododecane] results in increased epithelial cell proliferation involved in mammary gland duct elongation, in Mammary Glands, Animal, Epithelial Cells (PMID 33252648)
- [Cadmium co-treated with decabromobiphenyl ether] affects erythrocyte homeostasis, in Blood (PMID 27181932)
- decabromobiphenyl ether affects erythrocyte homeostasis, in Serum (PMID 38808594)
- [Flame Retardants co-treated with pentabromodiphenyl ether co-treated with decabromobiphenyl ether co-treated with hexabromocyclododecane] results in decreased estrus, in Genitalia, Female (PMID 32207525)
- decabromobiphenyl ether affects glial cell growth, in Gyrus Cinguli (PMID 23914054)
- decabromobiphenyl ether affects glucose homeostasis, in Serum (PMID 23640034)
- decabromobiphenyl ether affects glutathione metabolic process, in Serum (PMID 23640034)
- decabromobiphenyl ether results in increased glutathione metabolic process, in Thyroid Gland (PMID 30844666)
- [decabromobiphenyl ether results in increased glutathione metabolic process] which results in decreased abundance of Glutathione, in Thyroid Gland (PMID 30844666)
- decabromobiphenyl ether results in decreased immunoglobulin production, in Serum (PMID 38808594)
- decabromobiphenyl ether affects learning, in Embryo, Mammalian (PMID 34632857)
- IGF1 protein inhibits the reaction [decabromobiphenyl ether affects learning], in Embryo, Mammalian (PMID 34632857)
- [Cadmium co-treated with decabromobiphenyl ether] affects leukocyte homeostasis, in Blood (PMID 27181932)
- decabromobiphenyl ether results in decreased leukocyte proliferation, in Serum (PMID 38808594)
- decabromobiphenyl ether results in increased lipid oxidation, in Thyroid Gland (PMID 30844666)
- [decabromobiphenyl ether results in increased lipid oxidation] which results in increased abundance of Malondialdehyde, in Thyroid Gland (PMID 30844666)
- decabromobiphenyl ether results in decreased locomotory exploration behavior (PMID 39788477)
- Melatonin inhibits the reaction [decabromobiphenyl ether results in decreased locomotory exploration behavior] (PMID 39788477)
- [decabromobiphenyl ether affects the susceptibility to Lipopolysaccharides] which affects lymphocyte proliferation, in Spleen, Lymphocytes (PMID 38808594)
- decabromobiphenyl ether affects memory, in Embryo, Mammalian (PMID 34632857)
- decabromobiphenyl ether results in decreased memory (PMID 39788477)
- IGF1 protein inhibits the reaction [decabromobiphenyl ether affects memory], in Embryo, Mammalian (PMID 34632857)
- Melatonin inhibits the reaction [decabromobiphenyl ether results in decreased memory] (PMID 39788477)
- decabromobiphenyl ether affects negative regulation of superoxide dismutase activity, in Serum (PMID 23640034)
- decabromobiphenyl ether results in increased negative regulation of superoxide dismutase activity, in Thyroid Gland (PMID 30844666)
- decabromobiphenyl ether results in increased negative regulation of thyroid hormone generation, in Thyroid Gland (PMID 30844666)
- [decabromobiphenyl ether results in increased negative regulation of thyroid hormone generation] which results in decreased secretion of Thyroxine, in Thyroid Gland (PMID 30844666)
- [decabromobiphenyl ether results in increased negative regulation of thyroid hormone generation] which results in decreased secretion of Triiodothyronine, in Thyroid Gland (PMID 30844666)
- [2-(2-amino-3-methoxyphenyl)-4H-1-benzopyran-4-one co-treated with 2-(4-morpholinyl)-8-phenyl-4H-1-benzopyran-4-one] inhibits the reaction [IGF1 protein inhibits the reaction [[decabromobiphenyl ether results in decreased neurogenesis] which results in decreased expression of RBFOX3 protein]], in Hippocampus, Neural Stem Cells, Cells, Cultured (PMID 34632857)
- 2-(4-morpholinyl)-8-phenyl-4H-1-benzopyran-4-one inhibits the reaction [IGF1 protein inhibits the reaction [[decabromobiphenyl ether results in decreased neurogenesis] which results in decreased expression of RBFOX3 protein]], in Hippocampus, Neural Stem Cells, Cells, Cultured (PMID 34632857)
- decabromobiphenyl ether results in decreased neurogenesis, in Hippocampus, Neural Stem Cells, Cells, Cultured (PMID 34632857)
- [decabromobiphenyl ether results in decreased neurogenesis] which results in decreased expression of RBFOX3 protein, in Hippocampus, Neural Stem Cells, Cells, Cultured (PMID 34632857)
- IGF1 protein inhibits the reaction [[decabromobiphenyl ether results in decreased neurogenesis] which results in decreased expression of RBFOX3 protein], in Hippocampus, Neural Stem Cells, Cells, Cultured (PMID 34632857)
- decabromobiphenyl ether affects norepinephrine metabolic process, in Serum (PMID 38808594)
- decabromobiphenyl ether affects norepinephrine metabolic process, in Hypothalamus (PMID 38808594)
- [decabromobiphenyl ether affects norepinephrine metabolic process] which results in decreased abundance of Norepinephrine, in Hypothalamus (PMID 38808594)
- [decabromobiphenyl ether affects norepinephrine metabolic process] which results in increased abundance of Norepinephrine, in Serum (PMID 38808594)
- [pentabromodiphenyl ether co-treated with decabromobiphenyl ether co-treated with Halogenated Diphenyl Ethers] results in decreased ossification, in Cervical Vertebrae (PMID 27286044)
- [Flame Retardants co-treated with pentabromodiphenyl ether co-treated with decabromobiphenyl ether co-treated with hexabromocyclododecane] results in decreased ovarian follicle development, in Ovarian Follicle (PMID 32207525)
- decabromobiphenyl ether affects phagocytosis, in Blood (PMID 38808594)
- decabromobiphenyl ether results in increased positive regulation of hippocampal neuron apoptotic process, in Brain, Hippocampus, Neurons (PMID 36566971)
- Melatonin inhibits the reaction [decabromobiphenyl ether results in increased positive regulation of hippocampal neuron apoptotic process], in Brain, Hippocampus, Neurons (PMID 36566971)
- decabromobiphenyl ether results in increased positive regulation of microglial cell activation, in Brain, Hippocampus (PMID 36566971)
- Melatonin inhibits the reaction [decabromobiphenyl ether results in increased positive regulation of microglial cell activation], in Brain, Hippocampus (PMID 36566971)
- decabromobiphenyl ether results in increased positive regulation of nitric oxide biosynthetic process, in Hippocampus, Neurons, Cells, Cultured (PMID 29151189)
- decabromobiphenyl ether results in increased reactive oxygen species biosynthetic process, in Central Nervous System, Cell Line, Tumor (PMID 24395120)
- [[tribromodiphenyl ether 28 co-treated with 2,2',4,4'-tetrabromodiphenyl ether co-treated with 2,2',4,4',5-brominated diphenyl ether co-treated with pentabrominated diphenyl ether 100 co-treated with hexabrominated diphenyl ether 153 co-treated with hexabromodiphenyl ether 154 co-treated with decabromobiphenyl ether] affects regulation of thyroid hormone generation] which results in decreased abundance of Thyroxine, in Placenta (PMID 39626304)
- [[tribromodiphenyl ether 28 co-treated with 2,2',4,4'-tetrabromodiphenyl ether co-treated with 2,2',4,4',5-brominated diphenyl ether co-treated with pentabrominated diphenyl ether 100 co-treated with hexabrominated diphenyl ether 153 co-treated with hexabromodiphenyl ether 154 co-treated with decabromobiphenyl ether] affects regulation of thyroid hormone generation] which results in decreased abundance of Triiodothyronine, in Placenta (PMID 39626304)
- decabromobiphenyl ether affects response to oxidative stress, in Serum (PMID 23640034)
- decabromobiphenyl ether affects response to toxic substance, in Liver (PMID 23640034)
- [pentabromodiphenyl ether co-treated with decabromobiphenyl ether co-treated with Halogenated Diphenyl Ethers] results in decreased urate biosynthetic process, in Serum (PMID 27286044)
- [Flame Retardants co-treated with pentabromodiphenyl ether co-treated with decabromobiphenyl ether co-treated with hexabromocyclododecane] results in decreased vagina development, in Vagina (PMID 32207525)
- decabromobiphenyl ether results in decreased visual learning (PMID 39788477)
- Melatonin inhibits the reaction [decabromobiphenyl ether results in decreased visual learning] (PMID 39788477)
